MNXR104642: Succinate:D-tartrate antiporter (periplasm)

Reaction: succinate (MNXM25) [side 1] + (S,S)-tartrate (MNXM7948) [side 2] = succinate (MNXM25) [side 2] + (S,S)-tartrate (MNXM7948) [side 1]
Mass and charge balanced. Transport between compartments.
Compounds:
- succinate (MNXM25; chebi:30031), C4H4O4, charge -2, SMILES O=C([O-])CCC(=O)[O-]
- (S,S)-tartrate (MNXM7948; chebi:30927), C4H4O6, charge -2, SMILES O=C([O-])[C@@H](O)[C@H](O)C(=O)[O-]

The same reaction in each source database:
- BiGG SUCTARTtpp (Succinate:D-tartrate antiporter (periplasm)): D-tartrate [cytosol] + Succinate [periplasm] = Succinate [cytosol] + D-tartrate [periplasm]
- MetaCyc TRANS-RXN0-499 (succinate:tartrate antiport): D-tartrate [outside] + succinate [inside] <=> succinate [outside] + D-tartrate [inside]
- Rhea 34763: (S,S)-tartrate(out) + succinate(in) = (S,S)-tartrate(in) + succinate(out)
- ModelSEED rxn29229 (Transport of D-tartrate; TRANS-RXN0-499.cp; succinate:tartrate antiport): Succinate [inside] + (S,S)-Tartaric acid [outside] = Succinate [outside] + (S,S)-Tartaric acid [inside]
